N-succinylornithine carbamoyltransferase
Rhea reaction RHEA:25884

Enzyme classification: EC 2.1.3.11, N-succinylornithine carbamoyltransferase
Equation: N(2)-succinyl-L-ornithine + carbamoyl phosphate = N(2)-succinyl-L-citrulline + phosphate + H(+)
Left side:
- N(2)-succinyl-L-ornithine [N2-succinyl-L-ornithinate(1−)]: CHEBI:58514; formula C9H15N2O5, charge -1; SMILES [NH3+]CCC[C@H](NC(=O)CCC(=O)[O-])C(=O)[O-]
- carbamoyl phosphate [carbamoyl phosphate(2−)]: CHEBI:58228; formula CH2NO5P, charge -2; SMILES NC(=O)OP(=O)([O-])[O-]
Right side:
- N(2)-succinyl-L-citrulline [N2-(3-carboxylatopropionyl)-L-citrullinate]: CHEBI:58862; formula C10H15N3O6, charge -2; SMILES NC(=O)NCCC[C@H](NC(=O)CCC(=O)[O-])C(=O)[O-]
- phosphate [hydrogenphosphate]: CHEBI:43474; formula HO4P, charge -2; SMILES O=P([O-])([O-])O
- H(+) [hydron]: CHEBI:15378; formula H, charge 1; SMILES [H+]
Reaction SMILES (left to right): [NH3+]CCC[C@H](NC(=O)CCC(=O)[O-])C(=O)[O-].NC(=O)OP(=O)([O-])[O-]>>NC(=O)NCCC[C@H](NC(=O)CCC(=O)[O-])C(=O)[O-].O=P([O-])([O-])O.[H+]
Status: approved, chemically balanced.
Cross-references: MetaCyc RXN-9778

Enzymes curated in Swiss-Prot (2 proteins, 2 organisms):
- Bacteroides fragilis (strain 638R): argF', N-succinylornithine carbamoyltransferase (E1WKT5; physiological direction left-to-right; experimental; PMID:16704984)
- Bacteroides thetaiotaomicron (strain ATCC 29148 / DSM 2079 / JCM 5827 / CCUG 10774 / NCTC 10582 / VPI-5482 / E50): argF', N-succinylornithine carbamoyltransferase (Q8A1E9; physiological direction left-to-right; by similarity)

Literature: PMID:17600144, PMID:16704984
